Pathway figure: However, genetically unmodified porcine hearts transplanted into primates, including humans, encounter rapid and powerful xenogeneic reactions mediated by preformed antibodies, most notably those against AGal epitopes
Paper: Complement C3 inhibitor Cp40 attenuates xenoreactions in pig hearts perfused with human blood. Jan-Michael Abicht, et al. Xenotransplantation. ;24(1):10.1111/xen.12262. PMC5358808, F1
Candidate Mus musculus genes, from OCR of the figure and alias matching: Cp, ap, C3

Caption: However, genetically unmodified porcine hearts transplanted into primates, including humans, encounter rapid and powerful xenogeneic reactions mediated by preformed antibodies, most notably those against αGal epitopes. In GGTA1-knockout organs that lack αGal this hyperacute response is almost completely prevented, but non-Gal-antibodies binding to other porcine antigens induce a delayed but strong humoral rejection. Antigen-antibody binding leads to rapid activation of the complement system. The classical (CP) and lectin pathways (LP) converge at the level of the CP/LP convertase C4b2b, whereas the alternative pathway (AP) culminates in the AP convertase C3bBb. Both convertases cleave C3, the central component of the complement system, to C3b and C3a. Amplification loops then follow, producing the anaphylatoxins C3a and C5a and resulting in the assembly of the cell-perforating terminal complement complex (TCC) (). The activated complement system damages transplanted hearts by direct cell lysis and via signals that cause leucocyte infiltration; microthrombi are another undesirable consequence [, ].
